MNXR169057: alpha,alpha-trehalose synthase

Reaction: D-glucose (MNXM1364061) + an NDP-alpha-D-glucose (MNXM741132) = alpha,alpha-trehalose (MNXM1364185) + a ribonucleoside 5'-diphosphate (MNXM735700)
Not balanced or not checked.
Compounds:
- D-glucose (MNXM1364061; chebi:4167), C6H12O6, charge 0, SMILES OC[C@H]1OC(O)[C@H](O)[C@@H](O)[C@@H]1O
- an NDP-alpha-D-glucose (MNXM741132; chebi:76533), C11H19O15P2*, charge -2, SMILES [*][C@@H]1O[C@H](COP(=O)([O-])OP(=O)([O-])O[C@H]2O[C@H](CO)[C@@H](O)[C@H](O)[C@H]2O)[C@@H](O)[C@H]1O
- alpha,alpha-trehalose (MNXM1364185; chebi:16551), C12H22O11, charge 0, SMILES OC[C@H]1O[C@H](O[C@H]2O[C@H](CO)[C@@H](O)[C@H](O)[C@H]2O)[C@H](O)[C@@H](O)[C@@H]1O
- a ribonucleoside 5'-diphosphate (MNXM735700; chebi:57930), C5H8O10P2*, charge -3, SMILES [*][C@@H]1O[C@H](COP(=O)([O-])OP(=O)([O-])[O-])[C@@H](O)[C@H]1O
EC numbers: 2.4.1.245 (alpha,alpha-trehalose synthase)

The same reaction in each source database:
- Rhea 47416: an NDP-alpha-D-glucose + D-glucose = alpha,alpha-trehalose + a ribonucleoside 5'-diphosphate + H(+)
